# vanillate:oxygen oxidoreductase (demethylating)
KEGG reaction R05274

Equation:
Vanillate + Oxygen + NADH + H+ <=> 3,4-Dihydroxybenzoate + NAD+ + H2O + Formaldehyde

Compounds:
* H2O (C00001, H2O)
* NAD+ (C00003, C21H28N7O14P2)
* NADH (C00004, C21H29N7O14P2)
* Oxygen (C00007, O2)
* Formaldehyde (C00067, CH2O)
* H+ (C00080, H)
* 3,4-Dihydroxybenzoate (C00230, C7H6O4)
* Vanillate (C06672, C8H8O4)

Substrate-product pairs:
* NAD+ / NADH (RC00001)
* 3,4-Dihydroxybenzoate / Vanillate (RC00392)
* Formaldehyde / Vanillate (RC01533)

Pathways:
* Aminobenzoate degradation (map00627)
* Microbial metabolism in diverse environments (map01120)

Enzymes:
* vanillate monooxygenase (EC 1.14.13.82)

Orthologs:
* vanillate monooxygenase (vanA, K03862)
* vanillate monooxygenase ferredoxin subunit (vanB, K03863)

Cross-references:
* RHEA: 13024
